Sugar utilization in Thermotoga (SEED subsystem)

Functional roles, each with the reactions it catalyses.

Glucokinase (EC 2.7.1.2)
  ATP + D-Glucose <=> ADP + H+ + D-glucose-6-phosphate (rxn00216)
  ATP + beta-D-Glucose <=> ADP + H+ + beta-D-Glucose 6-phosphate (rxn01169)
Glucose-6-phosphate 1-dehydrogenase (EC 1.1.1.49)
  NADP + D-glucose-6-phosphate <=> NADPH + H+ + 6-phospho-D-glucono-1-5-lactone (rxn00604)
  NADP + beta-D-Glucose 6-phosphate <=> NADPH + H+ + 6-phospho-D-glucono-1-5-lactone (rxn01975)
6-phosphogluconolactonase (EC 3.1.1.31), eukaryotic type
  H2O + 6-phospho-D-glucono-1-5-lactone => H+ + 6-Phospho-D-gluconate (rxn01476)
6-phosphogluconate dehydrogenase, decarboxylating (EC 1.1.1.44)
  NADP + 6-Phospho-D-gluconate <=> NADPH + CO2 + D-Ribulose5-phosphate (rxn01115)
  NAD + 6-Phospho-D-gluconate <=> NADH + CO2 + D-Ribulose5-phosphate (rxn11040)
2-dehydro-3-deoxyphosphogluconate aldolase (EC 4.1.2.14)
  4-Hydroxy-2-oxoglutarate <=> Pyruvate + Glyoxalate (rxn00328)
  2-Keto-3-deoxy-6-phosphogluconate <=> Pyruvate + Glyceraldehyde3-phosphate (rxn03884)
Uronate isomerase (EC 5.3.1.12)
  Glucuronate <=> D-Fructuronate (rxn01080)
  D-Galacturonate <=> D-Tagaturonate (rxn01457)
D-mannonate oxidoreductase (EC 1.1.1.57)
  NAD + D-Mannonate <=> NADH + H+ + D-Fructuronate (rxn01775)
Gluconokinase (EC 2.7.1.12)
  ATP + GLCN <=> ADP + H+ + 6-Phospho-D-gluconate (rxn01275)
Phosphogluconate dehydratase (EC 4.2.1.12)
  6-Phospho-D-gluconate => H2O + 2-Keto-3-deoxy-6-phosphogluconate (rxn01477)
2-dehydro-3-deoxygluconate kinase (EC 2.7.1.45)
  ATP + 2-keto-3-deoxygluconate <=> ADP + H+ + 2-Keto-3-deoxy-6-phosphogluconate (rxn01123)
Mannonate dehydratase (EC 4.2.1.8)
  D-Mannonate => H2O + 2-keto-3-deoxygluconate (rxn03885)

Class: Carbohydrates